One subsystem of OptFlux repository model iCAC490, a genome-scale metabolic model of Clostridium acetobutylicum ATCC 824: 13 reactions and 12 genes.

1. pyruvate:pyruvate acetaldehydetransferase (decarboxylating), EC 2.2.1.6
   2 Pyruvate + H+ => CO2 + 2-Acetolactate  (cytoplasm)
   Genes: CAC3169|CAC3176|CAC3652

2. 2,3-Dihydroxy-3-methylbutanoate:NADP+ oxidoreductase (isomerizing), EC 1.1.1.86
   NADPH + H+ + 2-Acetolactate <=> NADP+ + 2,3-Dihydroxy-3-methylbutanoate  (cytoplasm)
   Genes: CAC0091

3. 2,3-Dihydroxy-3-methylbutanoate hydro-lyase, EC 4.2.1.9
   2,3-Dihydroxy-3-methylbutanoate => H2O + 3-Methyl-2-oxobutanoic acid  (cytoplasm)
   Genes: CAC3170|CAC3604

4. L-Valine:2-oxoglutarate aminotransferase, EC 2.6.1.6, 2.6.1.42
   2-Oxoglutarate + L-Valine <=> L-Glutamate + 0.04 H+ + 3-Methyl-2-oxobutanoic acid  (cytoplasm)
   Genes: CAC1479

5. 5,10-Methylenetetrahydrofolate:3-methyl-2-oxobutanoate, EC 2.1.2.11
   H2O + 3-Methyl-2-oxobutanoic acid + 5,10-Methylenetetrahydrofolate <=> Tetrahydrofolate + 2-Dehydropantoate  (cytoplasm)
   Genes: CAC2914

6. (R)-Pantoate:NADP+ 2-oxidoreductase, EC 1.1.1.169
   NADPH + H+ + 2-Dehydropantoate => NADP+ + (R)-Pantoate  (cytoplasm)
   Genes: CAC2937

7. ATP:pantothenate 4'-phosphotransferase, EC 2.7.1.33
   ATP + Pantothenate => ADP + 0.6 H+ + D-4'-Phosphopantothenate  (cytoplasm)
   Genes: Unassigned

8. NaN, EC 6.3.2.5
   CTP + 0.46 H+ + L-Cysteine + D-4'-Phosphopantothenate => Orthophosphate + CDP + (R)-4'-Phosphopantothenoyl-L-cysteine  (cytoplasm)
   Genes: CAC1720

9. N-[(R)-4'-Phosphopantothenoyl]-L-cysteine carboxy-lyase, EC 4.1.1.36
   H+ + (R)-4'-Phosphopantothenoyl-L-cysteine => CO2 + Pantetheine 4'-phosphate  (cytoplasm)
   Genes: CAC1720

10. [Acyl-carrier-protein] 4'-pantetheine-phosphohydrolase, EC 3.1.4.14
   H2O + Acyl-carrier protein <=> Pantetheine 4'-phosphate + Apo-[acyl-carrier-protein]  (cytoplasm)
   Genes: CAC0604|CAC3421

11. ATP:pantetheine-4'-phosphate adenylyltransferase, EC 2.7.7.3
   ATP + 0.23 H+ + Pantetheine 4'-phosphate <=> Diphosphate + Dephospho-CoA  (cytoplasm)
   Genes: CAC1738

12. ATP:dephospho-CoA 3'-phosphotransferase, EC 2.7.1.24
   ATP + Dephospho-CoA => ADP + CoA + 0.91 H+  (cytoplasm)
   Genes: CAC1099

13. CoA:apo-[acyl-carrier-protein] pantetheinephosphotransferase, EC 2.7.8.7
   CoA + Apo-[acyl-carrier-protein] <=> Adenosine 3',5'-bisphosphate + Acyl-carrier protein  (cytoplasm)
   Genes: CAC0489

Genes: CAC3169|CAC3176|CAC3652, CAC1099, CAC3170|CAC3604, CAC1479, CAC2914, CAC0604|CAC3421, CAC0489, CAC2937, Unassigned, CAC1738, CAC0091, CAC1720

Subsystem: Pantothenate and CoA biosynthesis